Reaction: fluoride (MNXM1092965) + 4-hydroxybenzoyl-CoA (MNXM1104715) + 5 H(+) (MNXM1) = 4-fluorobenzoyl-CoA (MNXM6108) + H2O (WATER)
Mass and charge balanced.
Compounds:
- fluoride (MNXM1092965; chebi:17051), F, charge -1, SMILES [F-]
- 4-hydroxybenzoyl-CoA (MNXM1104715; chebi:57356), C28H36N7O18P3S, charge -4, SMILES CC(C)(COP(=O)([O-])OP(=O)([O-])OC[C@H]1O[C@@H](N2C=NC3=C2N=CN=C3N)[C@H](O)[C@@H]1OP(=O)([O-])[O-])[C@@H](O)C(=O)NCCC(=O)NCCSC(=O)C1=CC=C(O)C=C1
- H(+) (MNXM1; mnx:PROTON), H, charge 1, SMILES [H+]
- 4-fluorobenzoyl-CoA (MNXM6108; chebi:27677), C28H39FN7O17P3S, charge 0, SMILES CC(C)(COP(=O)(O)OP(=O)(O)OC[C@H]1O[C@@H](N2C=NC3=C2N=CN=C3N)[C@H](O)[C@@H]1OP(=O)(O)O)[C@@H](O)C(=O)NCCC(=O)NCCSC(=O)C1=CC=C(F)C=C1
- H2O (WATER; mnx:WATER), H2O, charge 0, SMILES [H]O[H]

The same reaction in each source database:
- KEGG: 4-Fluorobenzoyl-CoA + H2O <=> 4-Hydroxybenzoyl-CoA + Hydrofluoric acid
- ModelSEED: H2O + 4-Fluorobenzoyl-CoA = H+ + F- + 4-Hydroxybenzoyl-CoA

Names: 4-fluorobenzoyl CoA fluorohydrolase; R08118; 4-chlorobenzoyl-CoA dehalogenase
EC numbers: 3.8.1.7 (4-chlorobenzoyl-CoA dehalogenase)
Source identifiers: KEGG R08118, ModelSEED rxn07906
MetaNetX MNXR111697
